Text mining of the figure suggests these Homo sapiens genes: HBB, HBE1, HBG2, HBG1, HBBP1, HBD

Caption: Hypothetical roles of ANTXR1 as a modulator of HbF expression. ANTXR1 might affect HbF expression directly via HDAC2 and indirectly through Wnt signaling. Low expression of ANTXR1 through LRP6 leads to high HbF; high expression of ANTXR1 shifts the pathway to HDAC2 and leads to low HbF.
Paper: Fetal Hemoglobin in Sickle Cell Anemia: The Arab-Indian Haplotype and New Therapeutic Agents. Alawi H. Habara, et al. Am J Hematol. ;92(11):1233-1242. PMC5647233, F4
Pathway figure: Hypothetical roles of ANTXR1 as a modulator of HbF expression
